MNXR115126: trehalose 6-phosphate:phosphate beta-D-glucosyltransferase

Reaction: beta-D-glucose 6-phosphate (MNXM1105856) + beta-D-glucose 1-phosphate (MNXM1106066) = alpha,alpha-trehalose 6-phosphate (MNXM448) + phosphate (MNXM9)
Mass and charge balanced.
Compounds:
- beta-D-glucose 6-phosphate (MNXM1105856; chebi:58247), C6H11O9P, charge -2, SMILES O=P([O-])([O-])OC[C@H]1O[C@@H](O)[C@H](O)[C@@H](O)[C@@H]1O
- beta-D-glucose 1-phosphate (MNXM1106066; chebi:57684), C6H11O9P, charge -2, SMILES O=P([O-])([O-])O[C@@H]1O[C@H](CO)[C@@H](O)[C@H](O)[C@H]1O
- alpha,alpha-trehalose 6-phosphate (MNXM448; chebi:58429), C12H21O14P, charge -2, SMILES O=P([O-])([O-])OC[C@H]1O[C@H](O[C@H]2O[C@H](CO)[C@@H](O)[C@H](O)[C@H]2O)[C@H](O)[C@@H](O)[C@@H]1O
- phosphate (MNXM9; chebi:43474), HO4P, charge -2, SMILES [H]OP(=O)([O-])[O-]
EC numbers: 2.4.1.216 (trehalose 6-phosphate phosphorylase)

The same reaction in each source database:
- MetaCyc 2.4.1.216-RXN: phosphate + alpha,alpha-trehalose 6-phosphate <=> beta-D-glucose 6-phosphate + beta-D-glucopyranose 1-phosphate
- ModelSEED rxn15551 (trehalose 6-phosphate:phosphate beta-D-glucosyltransferase; R06044; alpha,alpha-trehalose 6-phosphate:phosphate beta-D-glucosyltransferase; trehalose 6-phosphate phosphorylase): Phosphate + Trehalose 6-phosphate = beta-D-Glucose 1-phosphate + beta-D-Glucose 6-phosphate
